RBM26: innate immunity interactions
Curated in InnateDB. Organism: Homo sapiens.

RBM26 interacts with Stat3 (physical association). pull down, epithelial cell, embryonic kidney cell line, PMID 24013128